One subsystem of OptFlux repository model iLB1027, a genome-scale metabolic model of an organism that the file does not name: 2 reactions and 3 genes.
The model file names no subsystems; reactions are grouped by the subsystem or pathway that their identifiers have in BiGG, VMH, KEGG or MetaCyc, so a group may be only a fragment of its pathway.

- 2-Hydroxyglutarate + FAD, oxidized => 2-Oxoglutarate + FADH2, reduced in the mitochondrion. Hydroxyglutarate dehydrogenase, ferrocytochrome c dependent, encoded by G_310066.
- 2-Hydroxyglutarate + NAD+ <=> NADH + 2-Oxoglutarate + H+ in the mitochondrion. alpha ketoglutarate reductase; NAD dependent, encoded by G_308015 or G_305962.

Genes: G_310066, G_308015, G_305962

Subsystem: Butanoate metabolism